Reaction: PMF (MNXM01) [side 1] + beta-D-fructuronic acid (MNXM731183) [side 1] = PMF (MNXM01) [side 2] + beta-D-fructuronic acid (MNXM731183) [side 2]
Mass and charge balanced. Transport between compartments.

The same reaction in each source database:
- BiGG: D-Fructuronate [cytosol] + H+ [cytosol] = D-Fructuronate [periplasm] + H+ [periplasm]
- Rhea: D-fructuronate(in) + H(+)(in) = D-fructuronate(out) + H(+)(out)
- ModelSEED: H+ [outside] + D-Fructuronate [outside] = H+ [inside] + D-Fructuronate [inside]
- VMH: h [periplasm] + D-Fructuronate [periplasm] => h [cytosol] + D-Fructuronate [cytosol]

Names: D-fructuronate transport via proton symport, reversible (periplasm); D-fructuronate transport via proton symport, reversible; FRUURt2rpp

Source identifiers: BiGG FRUURt2rpp, Rhea 28871, ModelSEED rxn08538, VMH FRUURt2rpp
MetaNetX MNXR153609
